Curated chemical-gene interactions, Comparative Toxicogenomics Database
Organism: Homo sapiens

Interactions in context:
- the compound inhibits the reaction [Lipopolysaccharides results in increased expression of CYBB protein] (PMID 17855475)
- the compound inhibits the reaction [Oxidopamine results in increased expression of CYBB protein] (PMID 17855475)
- the compound inhibits the reaction [Oxidopamine results in decreased expression of HMOX1 protein] (PMID 17855475)
- the compound inhibits the reaction [Lipopolysaccharides results in increased expression of NOS1 protein] (PMID 17855475)
- the compound inhibits the reaction [Oxidopamine results in increased expression of NOS1 protein] (PMID 17855475)
- the compound inhibits the reaction [Oxidopamine results in increased expression of NOS2 protein] (PMID 17855475)
- the compound inhibits the reaction [Oxidopamine results in increased expression of PTGS2 protein] (PMID 17855475)

Compound: N-(4-O-glycerol-3-methoxybenzyl)nonivamide (MeSH C080418)
